# FMN regulon

Organism: Brucella melitensis 16M
Source: RegPrecise 3
Regulator type: RNA regulatory element
Size: 1 genes in 1 operons
Method: comparative genomics reconstruction; positions are relative to the first gene's start codon

Regulated operons:
- ribH2. Element: GGCTTGTTCTCGGGG... at -241 (score 120). Genes: ribH2 (BMEII0589): 6,7-dimethyl-8-ribityllumazine synthase (EC 2.5.1.9).

Biological process: Riboflavin biosynthesis
Effector: Flavin mononucleotide
Regulator family: RF00050
Regulog: FMN - Rhizobiales
